Melatonin biosynthesis in Macaca mulatta (Rhesus macaque)

Class: Aromatic compound metabolism

Sub-pathway: melatonin from serotonin
Step 1 of 2: Serotonin N-acetyltransferase, gene AANAT, UniProt O97756, EC 2.3.1.87
  a 2-arylethylamine + acetyl-CoA = an N-acetyl-2-arylethylamine + CoA + H(+) [RHEA:20497] PMID:12364461
  tryptamine + acetyl-CoA = N-acetyltryptamine + CoA + H(+) [RHEA:66196] PMID:12364461
  serotonin + acetyl-CoA = N-acetylserotonin + CoA + H(+) [RHEA:25217]
  2-phenylethylamine + acetyl-CoA = N-(2-phenylethyl)acetamide + CoA + H(+) [RHEA:66148]
  tyramine + acetyl-CoA = N-acetyltyramine + CoA + H(+) [RHEA:66136]
  Location: Cytoplasm
Step 1 of 2: Acetylserotonin O-methyltransferase, gene ASMT, UniProt Q8HZJ0, EC 2.1.1.4
  N-acetylserotonin + S-adenosyl-L-methionine => melatonin + S-adenosyl-L-homocysteine + H(+) [RHEA:15573]
  Function: Catalyzes the transfer of a methyl group onto N-acetylserotonin, producing melatonin (N-acetyl-5-methoxytryptamine).
  Evidence for the pathway: by similarity
